# MERIGOUT_CO(NH2)2_NH4NO3_SHOOTT_UP

Organism: Arabidopsis thaliana
Source: PlantGSEA

Upregulated in shoot between [CO(NH2)2]- and [NH4NO3]-Arabidopsis grown plants (reference) (TableS2 PubmedID:18508958)

Genes (220):
ERD14, AT1G21400, MPPBETA, AT1G77280, AT2G43500, SPDS3, AT2G25450, TT5, AT3G28270, EIL1, ALDH11A3, AT3G60750, NUDT24, CYP83B1, AT5G64420, PHO2, WIN1, AT4G29780, NUDT17, UGT84A3, RING1, MYB29, AT5G42050, TPS1, BGLU18,
CLPB3, AT4G28080, BTS, AT2G39850, MTHSC70-2, PREP1, AT2G31460, ARC5, CAT3, THFS, AT5G07340, AT1G34060, AT5G58330, AT1G20480, AT5G53420, TGA7, PHS2, EXO70B1, BETA-VPE, HB5, CPUORF47, AT5G64820, AT5G15500, BGLU11, OPCL1,
FMO GS-OX2, TPS5, CLPX, ERF11, PAP1, AT4G11340, CPN60B, AT1G06550, PR4, BGLU8, AKN2, HB-12, CPK32, AT3G24750, DFR, GLDP1, TRFL1, GSTU20, KAT5, DUR3, AT1G52000, FSD1, BBX16, AT1G67870, FTSH1,
AT1G73600, AT1G62290, OPR3, AT2G39420, CORI3, PDIL1-1, MIPS1, AT3G29330, PGDH, AT4G13840, DR4, AT1G57590, AT5G64120, AT3G51950, BGAL3, CLPR1, AT2G25690, FDH, HA3, AT4G28570, MIPS2, CHIL, AT1G52870, BIP2, AT1G23130,
AT5G09620, FC1, SULTR2;1, SBE2.2, AT5G14590, P5CS1, MS2, POR C, GAMMA-VPE, LARP6a, MYB90, ADG1, NIT2, PPDK, THI1, JAL23, SNL2, DBE1, MAM1, AT1G76960, CPN60A, AOX1A, AT5G12150, PAD4, AT1G35710,
PRORP1, IPMI1, MEE3, BEL1, NRAMP4, SLP2, TT7, AT5G58150, TSA1, AT1G19960, PAB2, PRXR1, HXK2, RAP, SEX4, ANNAT1, GLDP2, AT5G03420, BCAT4, FMO GS-OX3, PSAT, SEX1, ASPGB1, GGH2, TOP3A,
PDE340, AT5G15400, TSBtype2, AT4G27652, GSTF12, PLP3a, ALDH12A1, FBA5, AT4G23670, ASPG1, AT1G67750, ELIP1, ORG1, GSR 1, XGD1, DPE2, AT1G12800, AT4G14090, PP2CA, WRKY40, GLX1, AT1G67360, TT4, AT3G07700, RIPK,
NF-YA2, UBC9, NF-YA10, AT5G44000, CYP83A1, ACO3, AT4G34290, AT3G09440, EBF1, AT2G31610, BAT5, AT2G41640, NADP-ME2, APL3, WAK2, PWD, AT5G59130, WRKY46, AT2G25625, ZIFL1, EXPB3, CLPC1, GC5, GAD2, SIP3,
AT1G21440, PYD2, UF3GT, AT1G72190, AT2G41090, LDOX, AK3, AT3G54580, AT2G17500, THIC, ATH1, AT1G76530, NUDT4, ckl7, PLDALPHA1, BCAT3, FBH3, PAL1, AT1G76520, ML5

Collection: Literature
